B bronchiseptica and T retortaeformis coinfection (SBML model, repository sybila/biodivine-boolean-models) (part 2 of 2)

Publication: PMID 22253585

Co-infections alter the host immune response but how the systemic and local processes at the site of infection interact is still unclear. The majority of studies on co-infections concentrate on one of the infecting species, an immune function or group of cells and often focus on the initial phase of the infection. Here, we used a combination of experiments and mathematical modelling to investigate the network of immune responses against single and co-infections with the respiratory bacterium Bordetella bronchiseptica and the gastrointestinal helminth Trichostrongylus retortaeformis. Our goal was to identify representative mediators and functions that could capture the essence of the host immune response as a whole, and to assess how their relative contribution dynamically changed over time and between single and co-infected individuals. Network-based discrete dynamic models of single infections were built using current knowledge of bacterial and helminth immunology; the two single infection models were combined into a co-infection model that was then verified by our empirical findings. Simulations showed that a T helper cell mediated antibody and neutrophil response led to phagocytosis and clearance of B. bronchiseptica from the lungs. This was consistent in single and co-infection with no significant delay induced by the helminth. In contrast, T. retortaeformis intensity decreased faster when co-infected with the bacterium. Simulations suggested that the robust recruitment of neutrophils in the co-infection, added to the activation of IgG and eosinophil driven reduction of larvae, which also played an important role in single infection, contributed to this fast clearance. Perturbation analysis of the models, through the knockout of individual nodes (immune cells), identified the cells critical to parasite persistence and clearance both in single and co-infections. Our integrated approach captured the within-host immuno-dynamics of bacteria-helminth infection and identified key components that can be crucial for explaining individual variability between single and co-infections in natural populations.

- Th2I_Bacterium [cytosol]: level 1 if S_39 = 1; otherwise 0
   inputs: Th2II_Bacterium [cytosol] (activates)
   Th2II_Bacterium positively regulates Th2I_Bacterium [1].
- NE_Bacterium [cytosol]: level 1 if S_27 = 1; otherwise 0
   inputs: PIC [cytosol] (activates)
   PIC activates NE_Bacterium [1].
- IgA_Bacterium [cytosol]: level 1 if S_8 = 1 and S_14 = 1 or S_10 = 1 and S_14 = 1; otherwise 0
   inputs: Bb [cytosol] (activates), BC_Bacterium [cytosol] (activates), IgA_Bacterium [cytosol] (activates)
   Bb in conjunction with either BC_Bacterium or IgA_Bacterium itself positively regulates IgA_Bacterium [1,2,3,4]
- DCI_TRetortaeformis [cytosol]: level 1 if S_27 = 1; otherwise 0
   inputs: PIC [cytosol] (activates)
   PIC positively regulates DCI_TRetortaeformis [1].
- BC_Bacterium [cytosol]: level 1 if S_10 = 1 or S_22 = 1; otherwise 0
   inputs: BC_Bacterium [cytosol] (activates), T0 [cytosol] (activates)
   BC_Bacterium positively regulates itself [1]. T0 positively regulates BC_Bacterium [1].
- EC_TRetortaeformis [cytosol]: level 1 if S_33 = 1 or S_21 = 1; otherwise 0
   inputs: AD [cytosol] (activates), IS [extracellular] (activates)
   IS activates EC_TRetortaeformis [1]. AD activates EC_TRetortaeformis [1].
- IFNg_Bacterium [cytosol]: level 1 if S_51 = 1 or S_49 = 1 and not (S_40 = 1 or S_53 = 1) or S_31 = 1; otherwise 0
   inputs: IL10I_Bacterium [cytosol] (inhibits), MPI_Bacterium [cytosol] (activates), Th1I_Bacterium [cytosol] (activates), DCI_Bacterium [cytosol] (activates), IL4I [cytosol] (inhibits)
   MPI_Bacterium activates IFNg_Bacterium [1]. DCI_Bacterium activates IFNg_Bacterium [1]. Th1I_Bacterium positively regulates IFNg_Bacterium [1]. IL10I_Bacterium negatively regulates IFNg_Bacterium and is dominant over Th1I_Bacterium [1]. IL4I negatively regulates IFNg_Bacterium [1].
- Th2I_TRetortaeformis [cytosol]: level 1 if S_18 = 1; otherwise 0
   inputs: Th2II_TRetortaeformis [cytosol] (activates)
   Th2II_TRetortaeformis positively regulates Th2I_TRetortaeformis [1]
- Bb [cytosol]: level 1 if S_14 = 1 and not (S_45 = 1); otherwise 0
   inputs: PH [cytosol] (inhibits), Bb [cytosol] (activates)
   Bb self regulates. PH negatively regulates Bb [1].
- AgAb_Bacterium [cytosol]: level 1 if S_8 = 1 and S_14 = 1 or S_50 = 1 and S_14 = 1; otherwise 0
   inputs: Bb [cytosol] (activates), IgG_Bacterium [cytosol] (activates), IgA_Bacterium [cytosol] (activates)
   Bb in conjunction with either IgA_Bacterium or IgG_Bacterium positively regulates AgAb_Bacterium [1].
- TTSSI [cytosol]: level 1 if S_14 = 1 and not (S_8 = 1 or S_50 = 1); otherwise 0
   inputs: Bb [cytosol] (activates), IgG_Bacterium [cytosol] (inhibits), IgA_Bacterium [cytosol] (inhibits)
   Bb activates TTSSI [1]. IgG_Bacterium inhibits TTSSI [1]. IgA_Bacterium inhibits TTSSI [1].
- EL2 [cytosol]: level 1 if S_37 = 1 and S_34 = 1 or S_25 = 1 and S_34 = 1; otherwise 0
   inputs: IL13 [cytosol] (activates), IL5 [cytosol] (activates), IgE [cytosol] (activates)
   IL5 in conjunction with IgE activates El2 [1]. IL5 in conjunction with IL13 activates El2 [1].
- Th2II_TRetortaeformis [cytosol]: level 1 if S_19 = 1 and S_22 = 1 and not (S_4 = 1); otherwise 0
   inputs: IL12II [cytosol] (inhibits), DCII_TRetortaeformis [cytosol] (activates), T0 [cytosol] (activates)
   DCII_TRetortaeformis and T0 in conjunction positively regulate Th2II_TRetortaeformis [1] IL12II negatively regulates Th2II_TRetortaeformis [1]
- DCII_TRetortaeformis [cytosol]: level 1 if S_9 = 1; otherwise 0
   inputs: DCI_TRetortaeformis [cytosol] (activates)
   DCI_TRetortaeformis positively regulates DCII_TRetortaeformis [1].
- Th1I_TRetortaeformis [cytosol]: level 1 if S_2 = 1; otherwise 0
   inputs: Th1II_TRetortaeformis [cytosol] (activates)
   Th1II_TRetortaeformis positively regulates Th1I_TRetortaeformis [1]
- T0 [cytosol]: level 1 if S_19 = 1 or S_52 = 1; otherwise 0
   inputs: DCII_Bacterium [cytosol] (activates), DCII_TRetortaeformis [cytosol] (activates)
   DCII_Bacterium positively regulates T0 [1]. DCII_TRatearformis positively regulates T0 [1].
- IL10I [cytosol]: level 1 if S_13 = 1 or S_53 = 1; otherwise 0
   inputs: IL10I_Bacterium [cytosol] (activates), Th2I_TRetortaeformis [cytosol] (activates)
   Th2I_TRetortaeformis positively regulates Il10I [1]. IL10I_Bacterium positively regulates Il10I [1].
- IFNgII [cytosol]: level 1 if S_12 = 1 or S_48 = 1; otherwise 0
   inputs: IFNg_Bacterium [cytosol] (activates), IFNgI [cytosol] (activates)
   IFNgI positively regulates IFNgII [1]. IFNg_Bacterium positively regulates IFNgII [1].
- IL13 [cytosol]: level 1 if S_32 = 1 and S_21 = 1 or S_13 = 1 or S_17 = 1 or S_6 = 1; otherwise 0
   inputs: IS [extracellular] (activates), EL2 [cytosol] (activates), EL [cytosol] (activates), Th2I_Bacterium [cytosol] (activates), Th2I_TRetortaeformis [cytosol] (activates)
   IS in conjunction with EL positively regulate IL13 [1]. EL2 activates IL13 [1]. Th2I_TRetoraeformis activates IL13 [1,2,3,4,5,6,7,8]. Th2I_Bacterium activates IL13 [1,2,3,4,5,6,7,8].
- TEL [cytosol]: level 1 if S_32 = 1 or S_17 = 1; otherwise 0
   inputs: EL2 [cytosol] (activates), EL [cytosol] (activates)
   EL positively regulates TEL [1]. EL2 positively regulates TEL [1].
- PIC [cytosol]: level 1 if S_1 = 1 and not (S_23 = 1 or S_47 = 1) or S_33 = 1 and not (S_23 = 1 or S_47 = 1) or S_46 = 1 and not (S_23 = 1 or S_47 = 1) or S_11 = 1 and not (S_23 = 1 or S_47 = 1); otherwise 0
   inputs: AD [cytosol] (activates), IL10I [cytosol] (inhibits), EC_Bacterium [cytosol] (activates), EC_TRetortaeformis [cytosol] (activates), IgA_TRetortaeformis [cytosol] (inhibits), AP [cytosol] (activates)
   EC_Bacterium positively regulates PIC [1]. EC_TRetortaeformis positively regulates PIC [1]. AD positively regulates PIC [1]. AP positively regulates PIC [1]. IL10I negatively regulates PIC [1]. IgA_TRetortaeformis negatively regulates PIC [1].
- IgG [cytosol]: level 1 if S_29 = 1; otherwise 0
   inputs: BC_TRetortaeformis [cytosol] (activates)
   BC _TRetortaeformis positively regulates IgG [1].
- BC_TRetortaeformis [cytosol]: level 1 if S_29 = 1 or S_22 = 1; otherwise 0
   inputs: T0 [cytosol] (activates), BC_TRetortaeformis [cytosol] (activates)
   T0 positively regulates BC_TRetoraeformis [1]. BC_TRetortaeformis positively regulates BC_TRetoraeformis [1].
- Cb [cytosol]: level 1 if S_15 = 1 and S_50 = 1 or S_14 = 1 and not (S_35 = 1); otherwise 0
   inputs: IgG_Bacterium [cytosol] (activates), Bb [cytosol] (activates), Oag [cytosol] (inhibits), AgAb_Bacterium [cytosol] (activates)
   AgAb_Bacterium in conjunction with IgG_Bacterium positively regulates Cb [1]. Bb positively regulates Cb [1]. Oag negatively regulates Cb in the presence of Bb [1].
- MPI_Bacterium [cytosol]: level 1 if S_12 = 1 and S_14 = 1 or S_27 = 1 and S_14 = 1; otherwise 0
   inputs: IFNg_Bacterium [cytosol] (activates), PIC [cytosol] (activates), Bb [cytosol] (activates)
   Bb in conjunction with PIC positively regulates MPI_Bacterium [1]. Bb in combination with IFNgI_Bacterium activates MPI_Bacterium [1].
- EL [cytosol]: level 1 if S_21 = 1 and not (S_17 = 1); otherwise 0
   inputs: IS [extracellular] (activates), EL2 [cytosol] (inhibits)
   IS activates EL [1,2]. EL2 negatively regulates EL [1].
- AD [cytosol]: level 1 if S_28 = 1 and (S_33 = 1 or S_21 = 1) and not (S_44 = 1 or S_31 = 1); otherwise 0
   inputs: AD [cytosol] (activates), IS [extracellular] (activates), MPI_Bacterium [cytosol] (inhibits), NE_TRetortaeformis [cytosol] (inhibits), IgG [cytosol] (activates)
   IS activates AD [1]. AD activates AD [1]. NE_TRetortaeformis negatively regulates AD [1]. MPI_Bacterium negatively regulates AD [1]. IgG negatively regulates AD [1].
- IL5 [cytosol]: level 1 if S_17 = 1 or S_18 = 1; otherwise 0
   inputs: EL2 [cytosol] (activates), Th2II_TRetortaeformis [cytosol] (activates)
   EL2 activates IL5 [1]. Th2II_TRetortaeformis activates IL5 [1,2,3,4,5,6,7,8]
- Oag [cytosol]: level 1 if S_14 = 1; otherwise 0
   inputs: Bb [cytosol] (activates)
   Bb positively regulates Oag [1].
- TNE [cytosol]: level 1 if S_7 = 1 or S_44 = 1; otherwise 0
   inputs: NE_TRetortaeformis [cytosol] (activates), NE_Bacterium [cytosol] (activates)
   NE_Bacterium positively regulates TNE [1]. NE_TRetortaeformis positively regulates TNE [1].
- IgE [cytosol]: level 1 if S_42 = 1 and S_29 = 1 or S_25 = 1 and S_29 = 1; otherwise 0
   inputs: IL13 [cytosol] (activates), IL4II [cytosol] (activates), BC_TRetortaeformis [cytosol] (activates)
   BC in conjunction with IL13 positively regulate IgE [1]. BC in conjunction with IL4II positively regulate IgE [1].
- TrII [cytosol]: level 1 if S_52 = 1 and S_22 = 1 and S_41 = 1; otherwise 0
   inputs: DCII_Bacterium [cytosol] (activates), TTSSII [cytosol] (activates), T0 [cytosol] (activates)
   DCII_Bacterium in conjunction with T0 and TTSSII activate TrII [1].
- Th2II_Bacterium [cytosol]: level 1 if S_52 = 1 and S_22 = 1 and not (S_4 = 1); otherwise 0
   inputs: DCII_Bacterium [cytosol] (activates), IL12II [cytosol] (inhibits), T0 [cytosol] (activates)
   DCII_Bacterium positively regulates Th2II_Bacterium [1]. T0 positively regulates Th2II_Bacterium [1]. IL2II negatively regulates Th2II_Bacterium [1].
- IL4I [cytosol]: level 1 if S_42 = 1; otherwise 0
   inputs: IL4II [cytosol] (activates)
   IL4II positively regulates IL4I [1].
- TTSSII [cytosol]: level 1 if S_16 = 1; otherwise 0
   inputs: TTSSI [cytosol] (activates)
   TTSSI positively regulates TTSSII [1].
- IL4II [cytosol]: level 1 if S_52 = 1 and S_22 = 1 and not (S_4 = 1 or S_48 = 1) or S_19 = 1 and S_22 = 1 and not (S_4 = 1 or S_48 = 1) or S_18 = 1 and not (S_4 = 1 or S_48 = 1) or S_39 = 1 and not (S_4 = 1 or S_48 = 1) or S_17 = 1; otherwise 0
   inputs: DCII_Bacterium [cytosol] (activates), EL2 [cytosol] (activates), IL12II [cytosol] (inhibits), DCII_TRetortaeformis [cytosol] (activates), IFNgI [cytosol] (inhibits), Th2II_Bacterium [cytosol] (activates), T0 [cytosol] (activates), Th2II_TRetortaeformis [cytosol] (activates)
   DCII_TRatearformis in conjunction with T0 positively regulate IL4II [1]. DCII_Bacterium in conjunction with T0 positively regulate IL4II [1]. Th2II_Bacterium activates IL4II [1]. Th2II_TRatearformis activates IL4II [1]. IL12II negatively regulates IL4II [1]. IFNgI inhibits IL4II [1]. EL2 negatively inhibits IL4II [1].
- DP [cytosol]: level 1 if S_7 = 1 and S_16 = 1; otherwise 0
   inputs: NE_Bacterium [cytosol] (activates), TTSSI [cytosol] (activates)
   NE_Bacterium positively regulates DP (DNE) [1]. TTSSI positively regulates DP (DNE) [1]
- NE_TRetortaeformis [cytosol]: level 1 if S_27 = 1 and S_33 = 1 or S_48 = 1 and not (S_40 = 1 or S_23 = 1); otherwise 0
   inputs: AD [cytosol] (activates), PIC [cytosol] (activates), IL10I [cytosol] (inhibits), IFNgI [cytosol] (activates), IL4I [cytosol] (inhibits)
   PIC and AD in conjunction positively regulate NE_TRetortaeformis [1]. IFNgl positively regulates NE_TRetortaeformis [1]. IL4I and IL10l both independently negatively regulate NE_TRetortaeformis [1].
- PH [cytosol]: level 1 if S_1 = 1 and S_14 = 1; otherwise 0
   inputs: Bb [cytosol] (activates), AP [cytosol] (activates)
   AP in conjunction with Bb activates PH [1].
- EC_Bacterium [cytosol]: level 1 if S_14 = 1; otherwise 0
   inputs: Bb [cytosol] (activates)
   Bb activates EC_Bacterium [1].
- IgA_TRetortaeformis [cytosol]: level 1 if S_21 = 1 and S_29 = 1; otherwise 0
   inputs: IS [extracellular] (activates), BC_TRetortaeformis [cytosol] (activates)
   BC_TRetortaeformis in conjunction with IS positively regulates IgA_TRetortaeformis [1].
- IFNgI [cytosol]: level 1 if S_12 = 1 or S_9 = 1 or S_20 = 1; otherwise 0
   inputs: IFNg_Bacterium [cytosol] (activates), Th1I_TRetortaeformis [cytosol] (activates), DCI_TRetortaeformis [cytosol] (activates)
   DCI_TRetortaeformis positively regulates IFNgI [1]. Th1I_TRetortaeformis positively regulates IFNgI [1]. IFNg_Bacterium positively regulates IFNgI [1].
- Th1I_Bacterium [cytosol]: level 1 if S_3 = 1; otherwise 0
   inputs: Th1II_Bacterium [cytosol] (activates)
   Th1II_Bacterium positively regulates Th1I_Bacterium [1].
- IgG_Bacterium [cytosol]: level 1 if S_10 = 1 or S_50 = 1; otherwise 0
   inputs: IgG_Bacterium [cytosol] (activates), BC_Bacterium [cytosol] (activates)
   BC_Bacterium and IgG_Bacterium independently positively regulate IgG_Bacterium [1].
- DCI_Bacterium [cytosol]: level 1 if S_27 = 1 and S_14 = 1 or S_12 = 1 and S_14 = 1; otherwise 0
   inputs: IFNg_Bacterium [cytosol] (activates), PIC [cytosol] (activates), Bb [cytosol] (activates)
   Bb in conjunction with IFNg_Bacterium positively regulates DCI_Bacterium [1]. Bb in conjunction with PIC positively regulates DCI_Bacterium [1].
- DCII_Bacterium [cytosol]: level 1 if S_51 = 1; otherwise 0
   inputs: DCI_Bacterium [cytosol] (activates)
   DCI_Bacterium positively regulates DCII_Bacterium [1].
- IL10I_Bacterium [cytosol]: level 1 if S_31 = 1 or S_6 = 1 and S_16 = 1 or S_5 = 1; otherwise 0
   inputs: MPI_Bacterium [cytosol] (activates), Th2I_Bacterium [cytosol] (activates), TrI_Bacterium [cytosol] (activates), TTSSI [cytosol] (activates)
   MPI_Bacterium positively regulates IL10I_Bacterium [1]. TrI_Bacterium positively regulates IL10I_Bacterium [1]. Th2I_Bacterium and TTSSI act in conjunction to positively regulate IL10I_Bacterium [1].